microRNA: rno-miR-151-5p
Species: Rattus norvegicus
Database: miRTarBase
Content: experimentally tested microRNA to target interactions; genes are those of the organism named

Repressed targets with strong evidence (1):
- Fxyd1 (FXYD domain-containing ion transport regulator 1): Immunofluorescence, Immunoprecipitaion, Luciferase reporter assay, qRT-PCR, Western blot (site GGACGGGGGCGGGCUCUUCGG); PMID 24039836
